Organism: Homo sapiens

Regulation collected from pathway and interaction resources:
- E2F4 (Transcription factor E2F4) regulates transcription of [this gene product] [HTRIdb; PMID 17531812]

Intercellular roles and location: intracellular

Target: CPLX2
Identifier: Q6PUV4
Protein name: Complexin-2